ESAM signalling
Organism: Mus musculus
Source: CellChatDB v2

Ligand -> receptor pairs (+ joins subunits):
1. Esam -> Esam (cell-cell contact; KEGG: mmu04514; PMID 11279107)

Ligand-side genes: Esam (Endothelial cell-selective adhesion molecule)
Receptor genes: Esam (Endothelial cell-selective adhesion molecule)